Reactions and enzymes of one metabolic pathway
- hyaluronate lyase (EC 4.2.2.1): hyaluronan = 3-(4-deoxy-beta-D-gluc-4-enuronosyl)-N-acetyl-D-glucosamine
   note: natural substrates
   ids: KEGG R02465,R06242; MetaCyc HYALURONATE-LYASE-RXN; SABIO-RK 2398; BRENDA BS370985,BS373433
- gellan tetrasaccharide unsaturated glucuronosyl hydrolase (EC 3.2.1.179); unsaturated chondroitin disaccharide hydrolase (EC 3.2.1.180): 3-(4-deoxy-beta-D-gluc-4-enuronosyl)-N-acetyl-D-glucosamine + H2O = 4-deoxy-L-threo-hex-4-enopyranuronate + N-acetyl-D-glucosamine
   note: The enzyme releases 4-deoxy-4,5-unsaturated D-glucuronic acid from oligosaccharides produced by polysaccharide lyases, e.g. the tetrasaccharide |FRAME:CPD-13187| produced by |FRAME: RXN-12269 "EC 4.2.2.c, gellan lyase"|. The enzyme can also hydrolyse unsaturated chondroitin and hyaluronate disaccharides (|FRAME: CPD-36 "β-D-4-deoxy-Δ4,5-GlcAp-(1→3)-β-D-GalNAc"|, |FRAME: 4-DEOXY-BETA-D-GLUC-4-ENURONOSYL-6S "β-D-4-deoxy-Δ4,5-GlcAp-(1→3)-β-D-GalNAc6S"|, |FRAME: CPD-15035 "β-D-4-deoxy-Δ4,5-GlcAp2S-(1→3)-β-D-GalNAc"|, |FRAME: CPD-13473 "β-D-4-deoxy-Δ4,5-GlcAp-(1→3)-β-D-GlcNAc"|), preferring the unsulfated disaccharides to the sulfated disaccharides.; natural substrates
   ids: MetaCyc RXN-16485
Gene names in square brackets are Swiss-Prot proteins with that EC number.

Pathway: hyaluronan degradation (MetaCyc pathway; reactions matched in BKMS-react)